A compound

[Properties]
Formula: C30H48O4
Exact mass: 472.3553
Mol weight: 472.70

[Classification]
Phytochemical compounds > Terpenoids > Triterpenoids (C30) > Protostanes

The compound described above: Alisol B
KEGG compound C17460

[Cross-references]
CAS: 18649-93-9
PubChem: 96023808
KNApSAcK: C00029663
NIKKAJI: J16.649I
